Reaction: NADPH + O2 + Fimasartan <-> H2O + NADP+ + Hydroxybutyl fimasartan (SABIO-RK)

Homo sapiens: unspecific monooxygenase (EC 1.14.14.1), CYP2C9 (P11712). Source: Role of cytochrome P450 enzymes in fimasartan metabolism in vitro (PMID 29596975).
  - O2 + NADPH + Fimasartan => H2O + Hydroxybutyl fimasartan + NADP+; rate law Michaelis-Menten; recombinant; pH 7.4, 37 °C; concentration(unknown compound) 5e-08 M, kcat/Km(Fimasartan) 683.3 M^-1 s^-1, Km(Fimasartan) 1.22e-05 M, concentration(Fimasartan) 0 to 0.000729 M, kcat 0.008333 s^-1